ModelSEED biochemistry: EC 2.7.13

8 reactions.

ATP + Protein histidine <=> ADP + H+ + Protein N-pros-phosphohistidine
  ATP:protein-L-histidine N(pi)-phosphotransferase, rxn06197; EC 2.7.13.1; KEGG R02625
ATP + Protein-Histidines <=> ADP + 2 H+ + Protein-3-phospho-L-histidines
  protein-histidine pros-kinase, rxn17697; EC 2.7.13.1; MetaCyc 2.7.13.1-RXN; also called ATP:protein-L-histidine N-pros-phosphotransferase; ATP:protein-L-histidine Npi-phosphotransferase; HK2; histidine kinase (ambiguous)
ATP + Protein-Histidines <=> ADP + 2 H+ + PTSH-PHOSPHORYLATED
  unnamed reaction, rxn47278; EC 2.7.13.1; MetaCyc 2.7.13.1-RXN
ATP + Protein histidine <=> ADP + H+ + Protein N-tele-phosphohistidine
  ATP:protein-L-histidine N(tau)-phosphotransferase, rxn06198; EC 2.7.13.2; KEGG R02626
ATP + Protein-Histidines <=> ADP + 2 H+ + Protein-N-phosphohistidine
  HK3, rxn17698; EC 2.7.13.2; MetaCyc 2.7.13.2-RXN; also called ATP:protein-L-histidine N-tele-phosphotransferase; ATP:protein-L-histidine Ntau-phosphotransferase; histidine kinase (ambiguous); histidine protein kinase (ambiguous)
ATP + Protein-Histidines <=> ADP + 2 H+ + Protein-phospho-L-histidines
  EnvZ, rxn17699; EC 2.7.13.2, 2.7.13.3; MetaCyc 2.7.13.2-RXN, 2.7.13.3-RXN; also called ATP:protein-L-histidine N-phosphotransferase; HK1; HP165; Sln1p
ATP + Protein-Histidines <=> ADP + 2 H+ + Protein-phospho-L-histidines
  2.7.13.3-RXN.e, rxn37947; EC 2.7.13.2, 2.7.13.3; MetaCyc 2.7.13.2-RXN, 2.7.13.3-RXN; also called ATP:protein-L-histidine N-phosphotransferase; EnvZ; HK1; HP165; obsolete duplicate of rxn17699, rxn37948
ATP + Protein-Histidines <=> ADP + 2 H+ + Protein-phospho-L-histidines
  2.7.13.3-RXN.r, rxn37948; EC 2.7.13.2, 2.7.13.3; MetaCyc 2.7.13.2-RXN, 2.7.13.3-RXN; also called ATP:protein-L-histidine N-phosphotransferase; EnvZ; HK1; HP165; obsolete duplicate of rxn17699, rxn37947